HrcA regulon
Lactobacillus casei ATCC 334, RegPrecise 3

Biological process: Heat shock response
Effector: Heat shock
Regulator family: HrcA
Regulator locus tag: LSEI_1567
Regulog: HrcA - Lactobacillaceae
Regulator type: Transcription factor
Regulation mode: repressor
Size: 9 genes in 5 operons
Method: comparative genomics reconstruction; positions are relative to the first gene's start codon

Regulated operons:
Operon groS-groL
  Site: TTAGCACTTAGACATAACGAGTGCTAA at -56 (score 6.7)
  groS (LSEI_2239): Heat shock protein 60 family co-chaperone GroES
  groL (LSEI_2238): Heat shock protein 60 family chaperone GroEL
Operon hsp
  Site: TTAGCACTCGACGTTTGCGAGTGCTAA at -97 (score 6.7)
  hsp (LSEI_2800): Small heat shock protein
Operon clpP
  Site: TTAGCACTGTACTTTTAAGAGTGCTAA at -51 (score 6.9)
  clpP (LSEI_0963): ATP-dependent Clp protease proteolytic subunit (EC 3.4.21.92)
Operon clpL
  Site: TTAGCACTCTTAGTGGCAGAGTGCTTG at -257 (score 5.9)
  clpL (LSEI_1762): ATP-dependent Clp protease, ATP-binding subunit
Operon hrcA-grpE-dnaK-dnaJ
  Site: TTAGCACTCATATAAAACGAGTGCTAA at -42 (score 7.6)
  hrcA (LSEI_1567): Heat shock response transcriptional regulator HrcA, HrcA family
  grpE (LSEI_1566): Heat shock protein GrpE
  dnaK (LSEI_1565): Chaperone protein DnaK
  dnaJ (LSEI_1563): Chaperone protein DnaJ
